MNXR153117: Butanesulfonate exchange

Reaction: Butanesulfonate (MNXM730562) [side 1] = Butanesulfonate (MNXM730562) [side 2]
Mass and charge balanced. Transport between compartments.
Compounds:
- Butanesulfonate (MNXM730562; biggM:buts)

The same reaction in each source database:
- BiGG EX_buts_e (Butanesulfonate exchange): Butanesulfonate C4H9O3S [model boundary] = Butanesulfonate C4H9O3S [extracellular]
